Organism: Mus musculus
Assembly: Heterotetramer

Components:
1. Magoh (Protein mago nashi homolog, UniProt P61327), 1 copy
2. Casc3 (Protein CASC3, UniProt Q8K3W3), 1 copy
3. Eif4a3 (Eukaryotic initiation factor 4A-III, UniProt Q91VC3), 1 copy
4. Rbm8a (RNA-binding protein 8A, UniProt Q9CWZ3), 1 copy

Evidence: biological system reconstruction evidence based on orthology evidence used in manual assertion (ECO:0005544)
References: PMID 21289489, PMID 18164611, PMID 11532962, PMID 16923391, PMID 19478851

Complex: Exon junction core complex, Magoh variant
Complex Portal accession: CPX-635
Also called: EJC; exon-exon junction complex

Plays a role in translation, surveillance and localization of the maturing mRNA molecules. Deposited by spliceosomes at a conserved position of a pre-messenger RNA strand located upstream of exon junctions formed during RNA splicing. The EJC remains stably bound at this position as the mature messenger ribonucleoprotein particle is exported to the cytoplasm, potentially promoting export through its close association with the TREX complex. Binds RNA primarily through Eif4a3, a sequence-independent DEAD box protein that grasps RNA stably only when associated with its partners, Rbm8a/Y14 and Magoh which inhibit the DEAD-box protein Eif4a3 ATPase activity, trapping the ATP-bound EJC core onto spliced mRNA in a stable conformation. The EJC core serves as a binding platform for additional factors which together then interface with numerous machineries controlling mRNA export, translation, and decay. Discriminates between premature and normal translation termination events by providing architectural information regarding the position of (former) introns. When translation terminates on an mRNA upstream of at least one EJC, Upf3 (Q3ULJ3/Q3ULL6) and its cofactors Upf1 (Q9EPU0) and Upf2 (A2AT37) orchestrate a series of events that destabilize the message by a process known as nonsense-mediated mRNA decay (NMD). Also enhances translation of newly synthesized mRNAs through interactions between Poldip3 (Q8BG81) and activated S6-kinase.

Properties: The EJC structure resembles an L-shaped molecule structurally divided into two binary complexes Eif4a3-Btz at the base of the assembly and Magoh-Y14 arranged almost perpendicularly to it. The alpha-helical surface of Magoh interacts with the beta-sheet surface of the RNA binding domain of Y14. The domain organization of Eif4a3 is typical of the DEAD-box family of proteins, with two RecA-like domains that are arranged to form a deep interdomain cleft where ATP binds. Single-stranded RNA binds with an overall bent conformation in a shallow cleft across the two RecA-like domains and is flanked on one side by Btz. Btz extends with two separate stretches over both domains of Eif4a3 and also contacts Magoh. The Magoh-Y14 heterodimer interacts mainly with domain 2 of Eif4a3 but also docks into the interdomain cleft.

Gene Ontology: exon-exon junction complex (GO:0035145); single-stranded RNA binding (GO:0003727); regulation of nuclear-transcribed mRNA catabolic process, nonsense-mediated decay (GO:2000622); ATP binding (GO:0005524); mRNA export from nucleus (GO:0006406)